Depletion of PERK, PI3K p110A, and LRP1 but not caspase-8 reduces phox-ER stress-induced immunogenicity
A novel pathway combining calreticulin exposure and ATP secretion in immunogenic cancer cell death. Abhishek D Garg, et al. EMBO J. 2012 Mar 7;31(5):1062-1079. PMC3298003, Figure 8

Depletion of PERK, PI3K p110α, and LRP1 but not caspase-8 reduces phox-ER stress-induced immunogenicity. (A) Hypothetical representation of main molecular players in phox-ER stress-induced ecto-CRT and ATP secretion pathways. In-vitro data suggested that while caspase-8 was dispensable for ecto-CRT induction after phox-ER stress; PERK and PI3K p110α were indispensable. In fact, both of these latter molecules were also required for ATP secretion. Moreover, LRP1 was observed to be crucial for surface tethering of ecto-CRT. (B) The mice were immunized either with PBS (CNTR) or with highest PDT dose treated CO-shRNA CT26 cells or with different CT26 cells expressing casp-8 shRNA 1, PERK shRNA 3, PI3K p110α shRNA 3, or LRP1 shRNA 1, also treated with the highest PDT dose. These ‘immunized' mice were then rechallenged with live CT26 tumour cells. Subsequently, the percentage of mice with tumour-free rechallenge site was determined (n represents the number of mice).

Automatic matches of the figure's words to Homo sapiens gene names (unchecked): LRP1, CALR, PIK3CA, CASP14, PIK3CB, PIK3CG, PIK3CD, PIK3R4, PIK3R5, NR4A1, PIK3R6, EIF2AK3, PIK3R3
